Organism: Homo sapiens
Source: HGNC, functional category of intercellular communication
Parent category: ligand regulator

Members (4):
1. LTBP1, LTBP2, LTBP3, LTBP4

Category: tgf beta binding